MNXR203361: reaction in the MetaNetX namespace

Reaction: D-glucose (MNXM1364061) + an N-acyl-sphingoid base (MNXM1364139) = a beta-D-glucosylceramide (MNXM55199) + H2O (WATER)
Mass and charge balanced.

The same reaction in each source database:
- Rhea 81447: a beta-D-glucosylceramide + H2O = an N-acyl-sphingoid base + D-glucose
